Organism: Danio rerio
EC: 1.1.1.2

Function:
Catalyzes the NADPH-dependent reduction of a wide variety of carbonyl-containing compounds to their corresponding alcohols. Displays enzymatic activity towards endogenous metabolites such as aromatic and aliphatic aldehydes, ketones, monosaccharides and bile acids. Acts as an aldehyde-detoxification enzyme (By similarity). Displays no reductase activity towards retinoids (By similarity).

Reactions catalysed:
D-Glucuronic acid + NADPH + Hydrogen Ion <=> Gulonic acid + NADP

Enzyme or complex: Alcohol dehydrogenase (NADP+) (Aldo-keto reductase family 1 member A1-A, akr1a1a, UniProt Q6AZW2)